MNXR171098: reaction in the MetaNetX namespace

Reaction: N(omega)-methyl-L-arginyl-[protein] (MNXM1090407) + formaldehyde (MNXM1364673) + CO2 (MNXM13) + succinate (MNXM25) = N(omega),N(omega)-dimethyl-L-arginyl-[protein] (MNXM1090408) + 2-oxoglutarate (MNXM1368744) + O2 (MNXM735438)
Not balanced or not checked.
Compounds:
- N(omega)-methyl-L-arginyl-[protein] (MNXM1090407; rheaG:11990)
- formaldehyde (MNXM1364673; chebi:16842), CH2O, charge 0, SMILES [H]C([H])=O
- CO2 (MNXM13; chebi:16526), CO2, charge 0, SMILES O=C=O
- succinate (MNXM25; chebi:30031), C4H4O4, charge -2, SMILES O=C([O-])CCC(=O)[O-]
- N(omega),N(omega)-dimethyl-L-arginyl-[protein] (MNXM1090408; rheaG:11991)
- 2-oxoglutarate (MNXM1368744; chebi:16810), C5H4O5, charge -2, SMILES O=C([O-])CCC(=O)C(=O)[O-]
- O2 (MNXM735438; chebi:15379), O2, charge 0, SMILES O=O

The same reaction in each source database:
- Rhea 58352: N(omega),N(omega)-dimethyl-L-arginyl-[protein] + 2-oxoglutarate + O2 = N(omega)-methyl-L-arginyl-[protein] + formaldehyde + succinate + CO2
